Organism: Pseudomonas aeruginosa PAO1
Location: Cytoplasmic
General function: regulation of transcription, DNA-templated
Specific function: sequence-specific DNA binding transcription factor activity

Protein: probable transcriptional regulator (PA1853)